Category: Acute myeloid leukemia
Organism: Homo sapiens
Source: UniProt tissue, tissue

Members (3):
BAALC, BEX1, TM9SF4